cusRS
Escherichia coli K-12 MG1655, RegulonDB 14.5

Location: 593328-595443, reverse strand
Promoter sequences: the transcription start is the capital letter

Genes in order:
1. cusR (b0571): DNA-binding transcriptional activator CusR
2. cusS (b0570): sensor histidine kinase CusS

Transcription units:
- cusR, cusS, from promoter cusRp (sigma70), start -19 from cusR, sequence aaaattgtcattttgccaataagcgattgccatctgatcccgctactctagaattgcccgGgcaacatgcggaggaaatat; activated by PhoB-phosphorylated, HprR-P, CusR-phosphorylated. Strong evidence, PMID 11283292.
